SynGO synapse annotation of Slc6a4
Organism: Rattus norvegicus
Type: Gene Ontology causal activity model
Rationale: SERT immunoreactivity can be found on the plasma membrane in some dendrites and spines of neurons that are not 5-HT positive at the ultrastructural level. Pre-embedding peroxidase labelling (Fig. 1) and immunogold-silver labelling of SERT was performed in the Nucleus accumbens (Nac). Immunogold-labelling demonstrates the presence of SERT on some dendrites and spines (Fig. 5, 6). Antibodies: antipeptide (C611-630 and E387-401) and anti-fusion protein antisera (N1-85). In control experiments, samples were processed for immunoperoxidase or immunogold labelling with the omission of primary antisera or with antisera that have been pre-absorbed with the peptide. No KO-control.. Experimental description: Adult male Sprague Dawley rats (250-400 gm) were purchased from Hilltop Laboratory Animals (Scottsdale, PA).

Annotated activities:
1. activity of Slc6a4 [PMID 10460242]
   occurs in: postsynaptic membrane (part of striatum) [PMID 10460242]

Gene products: Slc6a4